MNXR169474: reaction in the MetaNetX namespace

Reaction: (12S)-hydroperoxy-(14S,15R)-epoxy-(5Z,8Z,10E)-eicosatrienoate (MNXM163018) = (14S,15R)-epoxy-(5Z,8Z,11Z)-eicosatrienoate (MNXM33393) + O2 (MNXM735438)
Mass and charge balanced.
Compounds:
- (12S)-hydroperoxy-(14S,15R)-epoxy-(5Z,8Z,10E)-eicosatrienoate (MNXM163018; chebi:132065), C20H31O5, charge -1, SMILES CCCCC[C@H]1O[C@H]1C[C@@H](/C=C/C=C\C/C=C\CCCC(=O)[O-])OO
- (14S,15R)-epoxy-(5Z,8Z,11Z)-eicosatrienoate (MNXM33393; chebi:131964), C20H31O3, charge -1, SMILES CCCCC[C@H]1O[C@H]1C/C=C\C/C=C\C/C=C\CCCC(=O)[O-]
- O2 (MNXM735438; chebi:15379), O2, charge 0, SMILES O=O

The same reaction in each source database:
- Rhea 50284: (14S,15R)-epoxy-(5Z,8Z,11Z)-eicosatrienoate + O2 = (12S)-hydroperoxy-(14S,15R)-epoxy-(5Z,8Z,10E)-eicosatrienoate
